Enzyme: Renilla-luciferin sulfotransferase
EC 2.8.2.10
Class: Transferases > Transferring sulfur-containing groups > Sulfotransferases
Systematic name: 3'-phosphoadenylyl-sulfate:Renilla luciferin sulfonotransferase
Also called: luciferin sulfotransferase; luciferin sulfokinase; luciferin sulfokinase (3'-phosphoadenylyl sulfate:luciferin sulfotransferase); 3'-phosphoadenylyl-sulfate:Renilla luciferin sulfotransferase

Reaction:
- 3'-phosphoadenylyl sulfate + Renilla luciferin = adenosine 3',5'-bisphosphate + luciferyl sulfate

Reactions in KEGG:
- 3'-Phosphoadenylyl sulfate + Renilla luciferin <=> Adenosine 3',5'-bisphosphate + Luciferyl sulfate (R03138)

Substrates:
- 3'-phosphoadenylyl sulfate; Renilla luciferin

Products:
- adenosine 3',5'-bisphosphate; luciferyl sulfate

Comment:
- The product may be identical with Watasenia luciferin.

History:
- EC 2.8.2.10 created 1972, modified 1982

References:
- Cormier MJ et al. Studies on the bioluminescence of Renilla reniformis. VII. Conversion of luciferin into luciferyl sulfate by luciferin sulfokinase. Biochemistry 9:1184-9 (1970) PMID:4392153
